Relations of Homo sapiens TFB1M in HumanCyc, through Pathway Commons
Pathway Commons derived these pairs by rule from the database's reactions. Any PMIDs belong to those reactions, and may not test the pair.

TFB1M catalyses a step that follows the step catalysed by MAT1A [PMID 9175157]; MAT2A [PMID 9175157]; MAT2B [PMID 9175157].
TFB1M catalyses a step that precedes the step catalysed by AHCY [PMID 18769049]; AHCYL1; AHCYL2.
TFB1M controls consumption of S-adenosyl-L-methionine zwitterion [PMID 11809803, 12496758, 15110318, 19356719, 19417006, 22341444 and 3 more].
TFB1M controls production of S-adenosyl-L-homocysteine zwitterion [PMID 11809803, 12496758, 15110318, 19356719, 19417006, 22341444 and 3 more].